Organisms with evidence: Bacillus subtilis subsp. subtilis str. 168, Escherichia coli str. K-12 substr. MG1655, Staphylococcus aureus, Bacillus spizizenii str. W23, Escherichia coli
Source: MetaCyc
The source copy stores no step order; order and directions below are inferred from shared metabolites.

Steps:
1. UDP-N-acetyl-α-D-glucosamine + di-trans,octa-cis-undecaprenyl phosphate => N-acetyl-α-D-glucosaminyldiphospho-ditrans,octacis-undecaprenol + UMP (EC 2.7.8.33)
   enzyme: UDP-N-acetylglucosamine—undecaprenyl-phosphate N-acetylglucosaminephosphotransferase [Bacillus subtilis], encoded by tagO (BSU35530); inhibited by a tunicamycin; located in plasma membrane (sensu Gram-positive Bacteria)
   enzyme: UDP-N-acetylglucosamine—undecaprenyl-phosphate N-acetylglucosaminephosphotransferase [Escherichia coli], encoded by rfe (b3784); cofactors: Mg2+; activated by CHAPS; inhibited by a tunicamycin; located in inner membrane (sensu Gram-negative Bacteria), cell wall (sensu Gram-negative Bacteria)
   enzyme: UDP-N-acetylglucosamine—undecaprenyl-phosphate N-acetylglucosaminephosphotransferase [Staphylococcus aureus], encoded by tarO (X5EH87); inhibited by a tunicamycin
   enzyme: undecaprenyl-phosphate N-acetylglucosaminyl 1-phosphate transferase [Bacillus subtilis], encoded by tarO (Q3V4K4); inhibited by a tunicamycin
   enzyme: UDP-N-acetylglucosamine—undecaprenyl-phosphate N-acetylglucosaminephosphotransferase, gene not recorded
   enzyme: UDP-N-acetylglucosamine-undecaprenyl-phosphate N-acetylglucosaminephosphotransferase [Escherichia coli], encoded by wecA
2. UDP-N-acetyl-α-D-galactosamine + N-acetyl-α-D-glucosaminyldiphospho-ditrans,octacis-undecaprenol => UDP + alpha-D-GalNAc-(1->3)-alpha-D-GlcNAc-PP-Und + H+ (EC 2.4.1.-)
   enzyme: UDP-GalNAc:alpha-D-GlcNAc-PP-Und alpha-(1,3)-GalNACtransferase, gene not recorded
3. UDP-α-D-galactose + alpha-D-GalNAc-(1->3)-alpha-D-GlcNAc-PP-Und => UDP + beta-D-Gal-(1->3)-alpha-D-GalNAc-(1->3)-alpha-D-GlcNAc-PP-Und + H+ (EC 2.4.1.122)
   enzyme: UDP-Gal:alpha-D-GalNAc-(1,3)-alpha-D-GlcNAc-PP-Und beta-(1,3)-galactosyltransferase, gene not recorded
4. GDP-β-L-fucose + beta-D-Gal-(1->3)-alpha-D-GalNAc-(1->3)-alpha-D-GlcNAc-PP-Und => alpha-L-Fuc-(1->2)-beta-D-Gal-(1->3)-alpha-D-GalNAc-(1->3)-alpha-D-GlcNAc-PP-undecaprenol + GDP + H+ (EC 2.4.1.308)
   enzyme: GDP-Fuc:beta-D-Gal-(1,3)-alpha-D-GalNAc-(1,3)-alpha-D-GlcNAc-PP-Und alpha-(1,2)-fucosyltransferase, gene not recorded
5. alpha-L-Fuc-(1->2)-beta-D-Gal-(1->3)-alpha-D-GalNAc-(1->3)-alpha-D-GlcNAc-PP-undecaprenol + H+ [out] => alpha-L-Fuc-(1->2)-beta-D-Gal-(1->3)-alpha-D-GalNAc-(1->3)-alpha-D-GlcNAc-PP-undecaprenol [out] + H+
   enzyme: Salmonella enterica O:13 antigen repeat unit flippase, gene not recorded
6. 2 alpha-L-Fuc-(1->2)-beta-D-Gal-(1->3)-alpha-D-GalNAc-(1->3)-alpha-D-GlcNAc-PP-undecaprenol => Salmonella enterica serotype O:13 O antigen + di-trans,octa-cis-undecaprenyl diphosphate + H+ (EC 2.4.99.-)
   enzyme: Salmonella O:13 antigen polymerase, gene not recorded
   follows step 4

Genes (4): tagO, rfe, tarO, wecA

This is the pathway Salmonella enterica serotype O:13 O antigen biosynthesis

Identifier: PWY-8230
Pathway class: O-Antigen Biosynthesis
Expected taxonomic range: Bacteria
